dTDP-3,4-didehydro-2,6-dideoxy-alpha-D-glucose 3-reductase
EC 1.1.1.384
Class: Oxidoreductases > Acting on the CH-OH group of donors > With NAD+ or NADP+ as acceptor
Systematic name: dTDP-4-dehydro-2,6-dideoxy-alpha-D-glucose:NADP+ 3-oxidoreductase
Also called: KijD10; dTDP-4-keto-2,6-dideoxy-D-glucose 3-oxidoreductase; dTDP-4-dehydro-2,6-dideoxy-alpha-D-glucose 3-oxidoreductase

[Reaction]
- dTDP-4-dehydro-2,6-dideoxy-alpha-D-glucose + NADP+ = dTDP-3,4-didehydro-2,6-dideoxy-alpha-D-glucose + NADPH + H+

[Reactions in KEGG]
- dTDP-3,4-dioxo-2,6-dideoxy-D-glucose + NADPH + H+ <=> dTDP-4-oxo-2,6-dideoxy-D-glucose + NADP+ (R05526)

[Substrates]
- dTDP-4-dehydro-2,6-dideoxy-alpha-D-glucose; NADP+

[Products]
- dTDP-3,4-didehydro-2,6-dideoxy-alpha-D-glucose; NADPH; H+

[Pathways]
- Polyketide sugar unit biosynthesis (map00523)
- Metabolic pathways (map01100)
- Biosynthesis of secondary metabolites (map01110)

[Comment]
- The enzyme is involved in the biosynthesis of several deoxysugars, including L-digitoxose, L- and D-olivose, L-oliose, D-mycarose and forosamine.

[Orthologs]
- dTDP-3,4-didehydro-2,6-dideoxy-alpha-D-glucose 3-reductase (spnN, oleW, K13327)

[History]
- EC 1.1.1.384 created 2015

[References]
- Aguirrezabalaga I et al. Identification and expression of genes involved in biosynthesis of L-oleandrose and its intermediate L-olivose in the oleandomycin producer Streptomyces antibioticus. Antimicrob Agents Chemother 44:1266-75 (2000) PMID:10770761
- Wang L et al. Biosynthesis of the dideoxysugar component of jadomycin B: genes in the jad cluster of Streptomyces venezuelae ISP5230 for L-digitoxose assembly and transfer to the angucycline aglycone. Microbiology 148:1091-103 (2002) PMID:11932454
- Hong L et al. In vitro characterization of the enzymes involved in TDP-D-forosamine biosynthesis in the spinosyn pathway of Saccharopolyspora spinosa. J Am Chem Soc 130:4954-67 (2008) PMID:18345667
- Kubiak RL and Holden HM. Combined structural and functional investigation of a C-3''-ketoreductase involved in the biosynthesis of dTDP-L-digitoxose. Biochemistry 50:5905-17 (2011) PMID:21598943
